TRNA-queuosine biosynthesis in Psychrobacter sp. (strain PRwf-1)

Class: tRNA modification

Member: S-adenosylmethionine:tRNA ribosyltransferase-isomerase, gene queA (PsycPRwf_1924), UniProt A5WGS3, EC 2.4.99.17
  7-aminomethyl-7-carbaguanosine(34) in tRNA + S-adenosyl-L-methionine = epoxyqueuosine(34) in tRNA + adenine + L-methionine + 2 H(+) [RHEA:32155]
  Location: Cytoplasm
  Function: Transfers and isomerizes the ribose moiety from AdoMet to the 7-aminomethyl group of 7-deazaguanine (preQ1-tRNA) to give epoxyqueuosine (oQ-tRNA).
  Evidence for the pathway: by sequence model
Member: Queuine tRNA-ribosyltransferase, gene tgt (PsycPRwf_1927), UniProt A5WGS6, EC 2.4.2.29
  7-aminomethyl-7-carbaguanine + guanosine(34) in tRNA = 7-aminomethyl-7-carbaguanosine(34) in tRNA + guanine [RHEA:24104]
  Cofactors: Zn(2+)
  Function: Catalyzes the base-exchange of a guanine (G) residue with the queuine precursor 7-aminomethyl-7-deazaguanine (PreQ1) at position 34 (anticodon wobble position) in tRNAs with GU(N) anticodons (tRNA-Asp, -Asn, -His and -Tyr). Catalysis occurs through a double-displacement mechanism. The nucleophile active site attacks the C1' of nucleotide 34 to detach the guanine base from the RNA, forming a covalent enzyme-RNA intermediate. The proton acceptor active site deprotonates the incoming PreQ1, allowing a nucleophilic attack on the C1' of the ribose to form the product. After dissociation, two additional enzymatic reactions on the tRNA convert PreQ1 to queuine (Q), resulting in the hypermodified nucleoside queuosine (7-(((4,5-cis-dihydroxy-2-cyclopenten-1-yl)amino)methyl)-7-deazaguanosine).
  Evidence for the pathway: by sequence model
